Target: USP42
Organism: Homo sapiens
Identifier: Q9H9J4
Protein name: Ubiquitin carboxyl-terminal hydrolase 42

Regulation collected from pathway and interaction resources:
- FOXP3 (Forkhead box protein P3) regulates transcription of USP42 [HTRIdb; PMID 20554955]
- hsa-miR-590-3p targets the mRNA of USP42 [miRTarBase; PMID 32123831]

Intercellular roles and location: intracellular